A compound

[Properties]
Formula: C15H22O2
Exact mass: 234.1620
Mol weight: 234.33

[Classification]
Phytochemical compounds > Terpenoids > Sesquiterpenoids (C15) > Others

This compound is Tetradymol.
KEGG compound C09739

[Cross-references]
CAS: 52279-13-7
PubChem: 11927
KNApSAcK: C00003193
NIKKAJI: J9.774H
